Compound: Difluprednate
KEGG compound C12695

## Properties
  Formula: C27H34F2O7
  Exact mass: 508.2273
  Mol weight: 508.55

## Comment
  Same as: D01266

## Cross-references
  CAS: 23674-86-4
  PubChem: 583085
  ChEBI: 31485
